Prostaglandin E2 <=> Prostaglandin A2 + H2O
KEGG reaction R02583

Equation
Prostaglandin E2 <=> Prostaglandin A2 + H2O

Compounds
- H2O (C00001, H2O)
- Prostaglandin E2 (C00584, C20H32O5)
- Prostaglandin A2 (C05953, C20H30O4)

Substrate-product pairs
- Prostaglandin E2 / Prostaglandin A2 (RC00749)

Pathways
- Arachidonic acid metabolism (map00590)
- Metabolic pathways (map01100)

Comment
- unclear reaction
